FKBP11 (Homo sapiens): relations recorded in Comparative Toxicogenomics Database
Gene-to-gene relations here were derived automatically, often by joining two papers through a shared chemical. They need not mean that one gene acts on the other.

FKBP11 has its expression controlled by NOG [PMID 27188386].
FKBP11 is affected by 17beta-hydroxy-5alpha-androstan-3-one [PMID 29581250]; 2,2',4,4'-Tetrabromodiphenyl ether [PMID 32653021]; Arsenic Trioxide [PMID 20458559]; CGP 52608 [PMID 28238834]; Enterolactone [PMID 19167446]; Resveratrol [PMID 19167446]; Zinc deficiency [PMID 22171008]; acrylamide [PMID 32763439]; aristolochic acid A [PMID 33212167]; benzo[a]pyrene [PMID 27901495]; bicalutamide [PMID 15638997]; butanal [PMID 26079696]; cobalt dichloride [PMID 19320972, 19376846]; coumestrol [PMID 19167446]; cyclosporin A [PMID 19770486, 20106945, 21632981, 25270620, 25562108, 27989131]; dicrotophos [PMID 28302478]; dorsomorphin [PMID 27188386]; entinostat [PMID 26272509, 27188386]; methylmercury chloride [PMID 23179753]; nickel atom [PMID 24768652, 25583101]; pentanal [PMID 26079696]; phenobarbital [PMID 19159669]; sodium dodecyl sulfate [PMID 31734321]; sunitinib [PMID 31533062]; thapsigargin [PMID 22378314, 29453283].
FKBP11 is affected by trichostatin A [PMID 15901671, 26272509, 27188386]; tunicamycin [PMID 22378314, 29453283]; vorinostat [PMID 27188386].
FKBP11 is in a complex with RORA.